Curated chemical-gene interactions, Comparative Toxicogenomics Database
Organism: Rattus norvegicus

Effects on cell and tissue processes:
- the compound results in increased behavioral response to chemical pain (PMID 23006841)

Compound: 9-hydroxy-10,12-octadecadienoic acid (MeSH C024347)
